Icosenoyl-CoA (cpd16344) in ModelSEED biochemistry

formula C41H68N7O17P3S, charge -4, mass 1056.0; SMILES CCCCCCCC/C=C\CCCCCCCCCC(=O)SCCNC(=O)CCNC(=O)[C@H](O)C(C)(C)COP(=O)([O-])OP(=O)([O-])OC[C@H]1O[C@@H](n2cnc3c(N)ncnc32)[C@H](O)[C@@H]1OP(=O)([O-])[O-]; InChIKey ZDRKXADSROCWCG-FVLDFCIYSA-J

Synonyms: (11Z)-eicos-11-enoyl-CoA; (11Z)-icos-11-enoyl-CoA; (11Z)-Eicosenoyl-CoA; (11Z)-Icosenoyl-CoA; (11Z)-eicosenoyl-CoA; (11Z)-eicosenoyl-coenzyme A(4-); (11Z)-icosenoyl-CoA; (11Z)-icosenoyl-CoA(4-)

KEGG C16530; MetaCyc CPD-15363; ChEBI 74069

Formed in:
- NADPH + H+ + (2E,11Z)-icosa-2,11-dienoyl-CoA => NADP + Icosenoyl-CoA (rxn45904)
Consumed in:
- H2O + Icosenoyl-CoA => CoA + H+ + Icosenoic acid (rxn11721, EC 3.1.2.-)
- H+ + RH + Icosenoyl-CoA <=> CoA + CPD-17404 (rxn47025)
- H+ + Malonyl-CoA + Icosenoyl-CoA <=> CoA + CO2 + (13Z)-3-oxodocosenoyl-CoA (rxn50513)
- O2 + 2 H+ + Icosenoyl-CoA + Donor-H2 <=> 2 H2O + Sulfur-Acceptors + (8Z,11Z)-eicosadienoyl-CoA (rxn51496)